Organism: Saccharomyces cerevisiae S288C
Source: Saccharomyces Genome Database (part 1 of 4)

Targets (1170):
- SNR37 (snR37), ncRNA: chromatin immunoprecipitation-chip
- SNR40 (snR40), ncRNA: chromatin immunoprecipitation-chip
- SNR55 (snR55), ncRNA: chromatin immunoprecipitation-chip
- SNR57 (snR57), ncRNA: chromatin immunoprecipitation-chip
- SNR61 (snR61), ncRNA: chromatin immunoprecipitation-chip
- SPO7 (YAL009W), Nem1-Spo7 phosphatase regulatory subunit SPO7: chromatin immunoprecipitation-chip, cellular response to heat
- CYS3 (YAL012W), cystathionine gamma-lyase CYS3: chromatin immunoprecipitation-chip, cellular response to heat
- SYN8 (YAL014C), syntaxin: chromatin immunoprecipitation-chip, cellular response to heat
- PSK1 (YAL017W), serine/threonine protein kinase PSK1: chromatin immunoprecipitation-chip, cellular response to heat
- CCR4 (YAL021C), CCR4-NOT core exoribonuclease subunit CCR4: chromatin immunoprecipitation-chip, cellular response to heat
- FUN26 (YAL022C), nucleoside transmembrane transporter FUN26: chromatin immunoprecipitation-chip, cellular response to heat
- GIP4 (YAL031C), protein phosphatase regulator GIP4: chromatin immunoprecipitation-chip, cellular response to heat
- FUN12 (YAL035W), translation initiation factor eIF5B: chromatin immunoprecipitation-chip, cellular response to heat
- YAL037C-A, uncharacterized protein: chromatin immunoprecipitation-chip, cellular response to heat
- YAL037W, uncharacterized protein: chromatin immunoprecipitation-chip, cellular response to heat
- CLN3 (YAL040C), cyclin CLN3: chromatin immunoprecipitation-chip, cellular response to heat
- CDC24 (YAL041W), Rho family guanine nucleotide exchange factor CDC24: chromatin immunoprecipitation-chip, cellular response to heat
- ERV46 (YAL042W), retrograde cargo receptor ERV46: chromatin immunoprecipitation-chip, cellular response to heat
- BOL1 (YAL044W-A), Bol1p: chromatin immunoprecipitation-chip, cellular response to heat
- SPC72 (YAL047C), gamma-tubulin complex subunit SPC72: chromatin immunoprecipitation-chip, cellular response to heat
- GEM1 (YAL048C), ERMES complex Ca(2+)-binding regulatory GTPase GEM1: chromatin immunoprecipitation-chip, cellular response to heat
- YAL064W, uncharacterized protein: chromatin immunoprecipitation-chip, cellular response to heat
- BUD14 (YAR014C), protein phosphatase regulator BUD14: chromatin immunoprecipitation-chip, cellular response to heat
- ADE1 (YAR015W), phosphoribosylaminoimidazolesuccinocarboxamide synthase: chromatin immunoprecipitation-chip, cellular response to heat
- CDC15 (YAR019C), serine/threonine protein kinase CDC15: chromatin immunoprecipitation-chip, cellular response to heat
- PRM9 (YAR031W), pheromone-regulated DUP240 family protein PRM9: chromatin immunoprecipitation-chip, cellular response to heat
- YAT1 (YAR035W), carnitine O-acetyltransferase YAT1: chromatin immunoprecipitation-chip, cellular response to heat
- YAR064W, uncharacterized protein: chromatin immunoprecipitation-chip, cellular response to heat
- PHO11 (YAR071W), acid phosphatase PHO11: chromatin immunoprecipitation-chip, cellular response to heat
- YAR075W: chromatin immunoprecipitation-chip, cellular response to heat
- UTP20 (YBL004W), Utp20p: chromatin immunoprecipitation-chip, cellular response to heat
- RRN6 (YBL014C), Rrn6p: chromatin immunoprecipitation-chip, cellular response to heat
- ACH1 (YBL015W), acetyl-CoA hydrolase: chromatin immunoprecipitation-chip, cellular response to heat
- POP8 (YBL018C), ribonuclease P: chromatin immunoprecipitation-chip, cellular response to heat
- NCL1 (YBL024W), tRNA (cytosine-C5-)-methyltransferase: chromatin immunoprecipitation-chip, cellular response to heat
- RPL19B (YBL027W), 60S ribosomal protein eL19 RPL19B: chromatin immunoprecipitation-chip, cellular response to heat
- YBL028C, ribosome biogenesis protein: chromatin immunoprecipitation-chip, cellular response to heat
- YBL029C-A, uncharacterized protein: chromatin immunoprecipitation-chip
- YBL029W, uncharacterized protein: chromatin immunoprecipitation-chip
- PET9 (YBL030C), ADP/ATP carrier protein PET9: chromatin immunoprecipitation-chip
- FUI1 (YBL042C), uridine permease: chromatin immunoprecipitation-chip, cellular response to heat
- ECM13 (YBL043W), Ecm13p: chromatin immunoprecipitation-chip, cellular response to heat
- COR1 (YBL045C), ubiquinol--cytochrome-c reductase subunit COR1: chromatin immunoprecipitation-chip, cellular response to heat
- MOH1 (YBL049W), Moh1p: chromatin immunoprecipitation-chip, cellular response to heat
- SEC17 (YBL050W), alpha-soluble NSF attachment protein SEC17: chromatin immunoprecipitation-chip, cellular response to heat
- KIP1 (YBL063W), Kip1p: chromatin immunoprecipitation-chip, cellular response to heat
- KTI11 (YBL071W-A), Kti11p: chromatin immunoprecipitation-chip, cellular response to heat
- ILS1 (YBL076C), isoleucine--tRNA ligase ILS1: chromatin immunoprecipitation-chip, cellular response to heat
- RPL23A (YBL087C), 60S ribosomal protein uL14 RPL23A: chromatin immunoprecipitation-chip
- AVT5 (YBL089W), amino acid transporter: chromatin immunoprecipitation-chip, cellular response to heat
- RPL32 (YBL092W), 60S ribosomal protein eL32 RPL32: chromatin immunoprecipitation-chip, cellular response to heat
- YBL100W-B, gag-pol fusion protein: chromatin immunoprecipitation-chip, cellular response to heat
- SEA4 (YBL104C), Sea4p: chromatin immunoprecipitation-chip, cellular response to heat
- YBL111C, uncharacterized protein: chromatin immunoprecipitation-chip, cellular response to heat
- HHF1 (YBR009C), histone H4: chromatin immunoprecipitation-chip, cellular response to heat
- HHT1 (YBR010W), histone H3: chromatin immunoprecipitation-chip, cellular response to heat
- IPP1 (YBR011C), inorganic diphosphatase IPP1: chromatin immunoprecipitation-chip, cellular response to heat
- MNN2 (YBR015C), alpha-1,2-mannosyltransferase MNN2: chromatin immunoprecipitation-chip, cellular response to heat
- CHS3 (YBR023C), chitin synthase CHS3: chromatin immunoprecipitation-chip, cellular response to heat
- OLA1 (YBR025C), Obg-like ATPase: chromatin immunoprecipitation-chip, cellular response to heat; chromatin immunoprecipitation-chip
- PDX3 (YBR035C), pyridoxamine-phosphate oxidase PDX3: chromatin immunoprecipitation-chip, cellular response to heat
- RPS11B (YBR048W), 40S ribosomal protein uS17 RPS11B: chromatin immunoprecipitation-chip, cellular response to heat
- RFS1 (YBR052C), flavodoxin-like fold family protein: chromatin immunoprecipitation-chip, cellular response to heat
- MUM2 (YBR057C), Mum2p: chromatin immunoprecipitation-chip, cellular response to heat
- AKL1 (YBR059C), serine/threonine protein kinase AKL1: chromatin immunoprecipitation-chip, cellular response to heat
- YBR062C, uncharacterized protein: chromatin immunoprecipitation-chip, cellular response to heat
- CNM1 (YBR063C), Cnm1p: chromatin immunoprecipitation-chip, cellular response to heat
- YBR071W, uncharacterized protein: chromatin immunoprecipitation-chip, cellular response to heat
- YBR072C-A, uncharacterized protein: chromatin immunoprecipitation-chip, cellular response to heat
- RDH54 (YBR073W), DNA-dependent ATPase RDH54: chromatin immunoprecipitation-chip, cellular response to heat
- SEC18 (YBR080C), AAA family ATPase SEC18: chromatin immunoprecipitation-chip, cellular response to heat
- TEC1 (YBR083W), Tec1p: chromatin immunoprecipitation-chip, cellular response to heat
- RPL19A (YBR084C-A), 60S ribosomal protein eL19 RPL19A: chromatin immunoprecipitation-chip, cellular response to heat
- AAC3 (YBR085W), ADP/ATP carrier protein AAC3: chromatin immunoprecipitation-chip, cellular response to heat
- PHO3 (YBR092C), acid phosphatase PHO3: chromatin immunoprecipitation-chip, cellular response to heat
- PHO5 (YBR093C), acid phosphatase PHO5: chromatin immunoprecipitation-chip, cellular response to heat
- TPS1 (YBR126C), alpha,alpha-trehalose-phosphate synthase (UDP-forming) TPS1: chromatin immunoprecipitation-chip, cellular response to heat
- OPY1 (YBR129C), Opy1p: chromatin immunoprecipitation-chip, cellular response to heat
- CKS1 (YBR135W), cyclin-dependent protein kinase regulatory subunit CKS1: chromatin immunoprecipitation-chip, cellular response to heat
- ATG42 (YBR139W), carboxypeptidase C: chromatin immunoprecipitation-chip, cellular response to heat
- ARA1 (YBR149W), D-arabinose 1-dehydrogenase (NAD(P)(+)) ARA1: chromatin immunoprecipitation-chip, cellular response to heat
- TBS1 (YBR150C), Tbs1p: chromatin immunoprecipitation-chip, cellular response to heat
- TYR1 (YBR166C), prephenate dehydrogenase (NADP(+)): chromatin immunoprecipitation-chip, cellular response to heat
- SEC66 (YBR171W), Sec63 complex subunit SEC66: chromatin immunoprecipitation-chip, cellular response to heat
- ECM31 (YBR176W), 3-methyl-2-oxobutanoate hydroxymethyltransferase: chromatin immunoprecipitation-chip, cellular response to heat
- RPS6B (YBR181C), 40S ribosomal protein eS6 RPS6B: chromatin immunoprecipitation-chip, cellular response to heat
- YBR182C-A, uncharacterized protein: chromatin immunoprecipitation-chip, cellular response to heat
- RPL21A (YBR191W), 60S ribosomal protein eL21 RPL21A: chromatin immunoprecipitation-chip, cellular response to heat
- MSI1 (YBR195C), Msi1p: chromatin immunoprecipitation-chip, cellular response to heat
- YBR197C, uncharacterized protein: chromatin immunoprecipitation-chip, cellular response to heat
- TAF5 (YBR198C), chromatin modification protein: chromatin immunoprecipitation-chip, cellular response to heat
- MCM7 (YBR202W), DNA replication licensing factor MCM7: chromatin immunoprecipitation-chip, cellular response to heat
- KTR3 (YBR205W), mannosyltransferase KTR3: chromatin immunoprecipitation-chip, cellular response to heat
- AME1 (YBR211C), Ame1p: chromatin immunoprecipitation-chip, cellular response to heat
- HPC2 (YBR215W), Hpc2p: chromatin immunoprecipitation-chip, cellular response to heat
- PCS60 (YBR222C), Pcs60p: chromatin immunoprecipitation-chip, cellular response to heat
- MCX1 (YBR227C), Mcx1p: chromatin immunoprecipitation-chip, cellular response to heat
- OM14 (YBR230C), Om14p: chromatin immunoprecipitation-chip, cellular response to heat
- PBP2 (YBR233W), telomere maintenance protein PBP2: chromatin immunoprecipitation-chip, cellular response to heat
- PRP5 (YBR237W), DEAD-box RNA helicase PRP5: chromatin immunoprecipitation-chip, cellular response to heat
- AAG1 (YBR238C), TORC1-signaling effector AAG1: chromatin immunoprecipitation-chip, cellular response to heat
- ALG7 (YBR243C), UDP-N-acetylglucosamine--dolichyl-phosphate N-acetylglucosaminephosphotransferase: chromatin immunoprecipitation-chip, cellular response to heat
- ISW1 (YBR245C), chromatin-remodeling ATPase ISW1: chromatin immunoprecipitation-chip, cellular response to heat
- RIB5 (YBR256C), riboflavin synthase: chromatin immunoprecipitation-chip, cellular response to heat
- EFM2 (YBR271W), S-adenosylmethionine-dependent methyltransferase: chromatin immunoprecipitation-chip, cellular response to heat
- UBX7 (YBR273C), Ubx7p: chromatin immunoprecipitation-chip, cellular response to heat
- YBR284W, metallo-dependent hydrolase superfamily protein: chromatin immunoprecipitation-chip, cellular response to heat
- APE3 (YBR286W), aminopeptidase Y: chromatin immunoprecipitation-chip, cellular response to heat
- VBA2 (YBR293W), Vba2p: chromatin immunoprecipitation-chip, cellular response to heat
- PHO89 (YBR296C), Pho89p: chromatin immunoprecipitation-chip, cellular response to heat
- YBR298C-A, uncharacterized protein: chromatin immunoprecipitation-chip, cellular response to heat
- YCL001W-B, uncharacterized protein: chromatin immunoprecipitation-chip, cellular response to heat
- YCL002C, uncharacterized protein: chromatin immunoprecipitation-chip, cellular response to heat
- BUD3 (YCL014W), Bud3p: chromatin immunoprecipitation-chip, cellular response to heat
- AGP1 (YCL025C), amino acid transporter AGP1: chromatin immunoprecipitation-chip, cellular response to heat
- GLK1 (YCL040W), glucokinase: chromatin immunoprecipitation-chip, cellular response to heat
- PEX34 (YCL056C), Pex34p: chromatin immunoprecipitation-chip, cellular response to heat
- KRR1 (YCL059C), ribosome biosynthesis protein KRR1: chromatin immunoprecipitation-chip, cellular response to heat
- CHA1 (YCL064C), L-serine/L-threonine ammonia-lyase CHA1: chromatin immunoprecipitation-chip, cellular response to heat
- HMLALPHA1 (YCL066W), transcriptional co-activator mating type protein alpha: chromatin immunoprecipitation-chip, cellular response to heat
- YCL068C, uncharacterized protein: chromatin immunoprecipitation-chip, cellular response to heat
- VBA3 (YCL069W), basic amino acid transporter: chromatin immunoprecipitation-chip, cellular response to heat
- GEX1 (YCL073C), glutathione exchanger: chromatin immunoprecipitation-chip, cellular response to heat
- CDC10 (YCR002C), septin CDC10: chromatin immunoprecipitation-chip, cellular response to heat
- DFP3 (YCR007C), DUP240 family protein: chromatin immunoprecipitation-chip, cellular response to heat
- ADY2 (YCR010C), Ady2p: chromatin immunoprecipitation-chip, cellular response to heat
- CWH43 (YCR017C), Cwh43p: chromatin immunoprecipitation-chip, cellular response to heat
- HSP30 (YCR021C), Hsp30p: chromatin immunoprecipitation-chip
- NPP1 (YCR026C), nucleotide diphosphatase/phosphodiesterase NPP1: chromatin immunoprecipitation-chip, cellular response to heat
- RIM1 (YCR028C-A), Rim1p: chromatin immunoprecipitation-chip, cellular response to heat
- BPH1 (YCR032W), Bph1p: chromatin immunoprecipitation-chip, cellular response to heat
- BUD5 (YCR038C), Ras family guanine nucleotide exchange factor BUD5: chromatin immunoprecipitation-chip, cellular response to heat
- MATALPHA1 (YCR040W), transcriptional co-activator mating type protein alpha: chromatin immunoprecipitation-chip, cellular response to heat
- YCR043C, uncharacterized protein: chromatin immunoprecipitation-chip, cellular response to heat
- IMG1 (YCR046C), mitochondrial 54S ribosomal protein bL19m IMG1: chromatin immunoprecipitation-chip, cellular response to heat
- ARE1 (YCR048W), sterol acyltransferase: chromatin immunoprecipitation-chip, cellular response to heat
- ATG15 (YCR068W), triglyceride lipase ATG15: chromatin immunoprecipitation-chip, cellular response to heat
- CPR4 (YCR069W), peptidylprolyl isomerase family protein CPR4: chromatin immunoprecipitation-chip, cellular response to heat
- SSK22 (YCR073C), mitogen-activated protein kinase kinase kinase SSK22: chromatin immunoprecipitation-chip, cellular response to heat
- SOL2 (YCR073W-A), Sol2p: chromatin immunoprecipitation-chip, cellular response to heat
- AHC2 (YCR082W), Ahc2p: chromatin immunoprecipitation-chip, cellular response to heat
- FIG2 (YCR089W), Fig2p: chromatin immunoprecipitation-chip, cellular response to heat
- CDC39 (YCR093W), CCR4-NOT core subunit CDC39: chromatin immunoprecipitation-chip, cellular response to heat
- HMRA2 (YCR096C), homeodomain mating type protein a2: chromatin immunoprecipitation-chip, cellular response to heat
- HMRA1 (YCR097W), Hmra1p: chromatin immunoprecipitation-chip, cellular response to heat
- EMA35 (YCR100C), Ema35p: chromatin immunoprecipitation-chip, cellular response to heat
- ADH7 (YCR105W), NADP-dependent alcohol dehydrogenase: chromatin immunoprecipitation-chip, cellular response to heat
- YDL012C, uncharacterized protein: chromatin immunoprecipitation-chip, cellular response to heat
- CDC7 (YDL017W), serine/threonine protein kinase CDC7: chromatin immunoprecipitation-chip, cellular response to heat
- GPM2 (YDL021W), phosphoglycerate mutase family protein GPM2: chromatin immunoprecipitation-chip, cellular response to heat
- PRM7 (YDL039C), pheromone-regulated protein PRM7: chromatin immunoprecipitation-chip, cellular response to heat
- SIR2 (YDL042C), NAD-dependent histone deacetylase SIR2: chromatin immunoprecipitation-chip, cellular response to heat
- PRP11 (YDL043C), spliceosome assembly protein PRP11: chromatin immunoprecipitation-chip, cellular response to heat
- MTF2 (YDL044C), Mtf2p: chromatin immunoprecipitation-chip, cellular response to heat
- LHP1 (YDL051W), tRNA maturation protein LHP1: chromatin immunoprecipitation-chip, cellular response to heat
- PBP4 (YDL053C), Pbp4p: chromatin immunoprecipitation-chip, cellular response to heat
- MCH1 (YDL054C), Mch1p: chromatin immunoprecipitation-chip, cellular response to heat
- UBC9 (YDL064W), E2 SUMO-conjugating protein UBC9: chromatin immunoprecipitation-chip, cellular response to heat
- IDP1 (YDL066W), isocitrate dehydrogenase (NADP(+)) IDP1: chromatin immunoprecipitation-chip, cellular response to heat
- COX9 (YDL067C), cytochrome c oxidase subunit VIIa: chromatin immunoprecipitation-chip, cellular response to heat
- CBS1 (YDL069C), Cbs1p: chromatin immunoprecipitation-chip, cellular response to heat
- MRK1 (YDL079C), putative serine/threonine protein kinase MRK1: chromatin immunoprecipitation-chip, cellular response to heat
- ASM4 (YDL088C), FG-nucleoporin ASM4: chromatin immunoprecipitation-chip, cellular response to heat
- SRP14 (YDL092W), RNA-binding signal recognition particle subunit SRP14: chromatin immunoprecipitation-chip, cellular response to heat
- PMT5 (YDL093W), putative dolichyl-phosphate-mannose-protein mannosyltransferase PMT5: chromatin immunoprecipitation-chip, cellular response to heat
- RPN6 (YDL097C), proteasome regulatory particle lid subunit RPN6: chromatin immunoprecipitation-chip, cellular response to heat
- QRI7 (YDL104C), putative N(6)-L-threonylcarbamoyladenine synthase: chromatin immunoprecipitation-chip, cellular response to heat
- KIN28 (YDL108W), TFIIH complex serine/threonine-protein kinase subunit KIN28: chromatin immunoprecipitation-chip, cellular response to heat
- RRP42 (YDL111C), exosome non-catalytic core subunit RRP42: chromatin immunoprecipitation-chip, cellular response to heat
- YDL114W, short-chain dehydrogenase/reductase: chromatin immunoprecipitation-chip, cellular response to heat
- HEM25 (YDL119C), Hem25p: chromatin immunoprecipitation-chip, cellular response to heat
- YFH1 (YDL120W), ferroxidase: chromatin immunoprecipitation-chip, cellular response to heat
- EXP1 (YDL121C), Exp1p: chromatin immunoprecipitation-chip, cellular response to heat
- YDL129W, uncharacterized protein: chromatin immunoprecipitation-chip, cellular response to heat
- RPP1B (YDL130W), ribosomal protein P1 RPP1B: chromatin immunoprecipitation-chip, cellular response to heat
- CRD1 (YDL142C), cardiolipin synthase: chromatin immunoprecipitation-chip, cellular response to heat
- CCT4 (YDL143W), chaperonin-containing T-complex subunit CCT4: chromatin immunoprecipitation-chip, cellular response to heat
- RPN5 (YDL147W), proteasome regulatory particle lid subunit RPN5: chromatin immunoprecipitation-chip, cellular response to heat
- STE7 (YDL159W), mitogen-activated protein kinase kinase STE7: chromatin immunoprecipitation-chip, cellular response to heat
- YDL159W-A, uncharacterized protein: chromatin immunoprecipitation-chip, cellular response to heat
- DHH1 (YDL160C), DExD/H-box ATP-dependent RNA helicase DHH1: chromatin immunoprecipitation-chip, cellular response to heat
- NRP1 (YDL167C), Nrp1p: chromatin immunoprecipitation-chip, cellular response to heat
- UGX2 (YDL169C), Ugx2p: chromatin immunoprecipitation-chip, cellular response to heat
- DLD1 (YDL174C), D-lactate dehydrogenase: chromatin immunoprecipitation-chip, cellular response to heat
- AIR2 (YDL175C), TRAMP complex RNA-binding subunit: chromatin immunoprecipitation-chip, cellular response to heat
- IPF1 (YDL176W), Gid12p: chromatin immunoprecipitation-chip, cellular response to heat
- AIT1 (YDL180W), Ait1p: chromatin immunoprecipitation-chip, cellular response to heat
- INH1 (YDL181W), ATPase inhibitor: chromatin immunoprecipitation-chip, cellular response to heat
- LYS20 (YDL182W), homocitrate synthase LYS20: chromatin immunoprecipitation-chip, cellular response to heat
- VMA1 (YDL185W), H(+)-transporting V1 sector ATPase subunit A: chromatin immunoprecipitation-chip, cellular response to heat
- RPL35A (YDL191W), 60S ribosomal protein uL29 RPL35A: chromatin immunoprecipitation-chip, cellular response to heat
- SEC31 (YDL195W), Sec31p: chromatin immunoprecipitation-chip, cellular response to heat
- MRPL11 (YDL202W), mitochondrial 54S ribosomal protein uL10m MRPL11: chromatin immunoprecipitation-chip, cellular response to heat
- CWC2 (YDL209C), active spliceosome conformation promoter CWC2: chromatin immunoprecipitation-chip, cellular response to heat
- UGA4 (YDL210W), Uga4p: chromatin immunoprecipitation-chip, cellular response to heat
- YDL211C, uncharacterized protein: chromatin immunoprecipitation-chip, cellular response to heat
- SHR3 (YDL212W), Shr3p: chromatin immunoprecipitation-chip, cellular response to heat
- NOP6 (YDL213C), Nop6p: chromatin immunoprecipitation-chip, cellular response to heat
- MFG1 (YDL233W), Mfg1p: chromatin immunoprecipitation-chip, cellular response to heat
- GYP7 (YDL234C), GTPase-activating protein GYP7: chromatin immunoprecipitation-chip, cellular response to heat
- YDL241W, uncharacterized protein: chromatin immunoprecipitation-chip, cellular response to heat
- SNQ2 (YDR011W), ATP-binding cassette transporter SNQ2: chromatin immunoprecipitation-chip, cellular response to heat
- EHD3 (YDR036C), mitochondrial 37S ribosomal protein mS47 EHD3: chromatin immunoprecipitation-chip, cellular response to heat
- KRS1 (YDR037W), lysine--tRNA ligase KRS1: chromatin immunoprecipitation-chip, cellular response to heat
- HEM13 (YDR044W), coproporphyrinogen oxidase: chromatin immunoprecipitation-chip, cellular response to heat
- VMS1 (YDR049W), Vms1p: chromatin immunoprecipitation-chip, cellular response to heat
- DET1 (YDR051C), acid phosphatase DET1: chromatin immunoprecipitation-chip, cellular response to heat
- YOS9 (YDR057W), Yos9p: chromatin immunoprecipitation-chip, cellular response to heat
- YDR061W, uncharacterized protein: chromatin immunoprecipitation-chip, cellular response to heat
- IPT1 (YDR072C), inositolphosphotransferase: chromatin immunoprecipitation-chip, cellular response to heat
- TPS2 (YDR074W), trehalose-phosphatase TPS2: chromatin immunoprecipitation-chip, cellular response to heat
- SED1 (YDR077W), Sed1p: chromatin immunoprecipitation-chip
- VPS41 (YDR080W), Vps41p: chromatin immunoprecipitation-chip, cellular response to heat
- STN1 (YDR082W), Stn1p: chromatin immunoprecipitation-chip, cellular response to heat
- AFR1 (YDR085C), Afr1p: chromatin immunoprecipitation-chip, cellular response to heat
- ILT1 (YDR090C), Ilt1p: chromatin immunoprecipitation-chip, cellular response to heat
- RLI1 (YDR091C), Fe-S cluster-binding ribosome biosynthesis protein: chromatin immunoprecipitation-chip, cellular response to heat
- BMH2 (YDR099W), 14-3-3 family protein BMH2: chromatin immunoprecipitation-chip, cellular response to heat
- ARX1 (YDR101C), putative hydrolase: chromatin immunoprecipitation-chip, cellular response to heat
- YDR109C, putative phosphotransferase: chromatin immunoprecipitation-chip, cellular response to heat
- TRM1 (YDR120C), tRNA (guanine26-N2)-dimethyltransferase: chromatin immunoprecipitation-chip, cellular response to heat
- INO2 (YDR123C), Ino2p: chromatin immunoprecipitation-chip, cellular response to heat
- SAC6 (YDR129C), fimbrin: chromatin immunoprecipitation-chip, cellular response to heat
- DOP1 (YDR141C), Dop1p: chromatin immunoprecipitation-chip, cellular response to heat
- EKI1 (YDR147W), bifunctional choline kinase/ethanolamine kinase EKI1: chromatin immunoprecipitation-chip, cellular response to heat
- SAC3 (YDR159W), Sac3p: chromatin immunoprecipitation-chip, cellular response to heat
- TRM82 (YDR165W), Trm82p: chromatin immunoprecipitation-chip, cellular response to heat
- CDC37 (YDR168W), Hsp90 co-chaperone CDC37: chromatin immunoprecipitation-chip, cellular response to heat
- YDR169C-A, uncharacterized protein: chromatin immunoprecipitation-chip, cellular response to heat
- YDR182W-A, uncharacterized protein: chromatin immunoprecipitation-chip, cellular response to heat
- PLP1 (YDR183W), Plp1p: chromatin immunoprecipitation-chip, cellular response to heat
- SND1 (YDR186C), Snd1p: chromatin immunoprecipitation-chip, cellular response to heat
- NUP42 (YDR192C), FG-nucleoporin NUP42: chromatin immunoprecipitation-chip, cellular response to heat
- VPS64 (YDR200C), Vps64p: chromatin immunoprecipitation-chip, cellular response to heat
- RAV2 (YDR202C), Rav2p: chromatin immunoprecipitation-chip, cellular response to heat
- GCD6 (YDR211W), translation initiation factor eIF2B catalytic subunit epsilon: chromatin immunoprecipitation-chip, cellular response to heat
- UPC2 (YDR213W), Upc2p: chromatin immunoprecipitation-chip, cellular response to heat
- RAD9 (YDR217C), chromatin-binding protein RAD9: chromatin immunoprecipitation-chip, cellular response to heat
- MFB1 (YDR219C), Mfb1p: chromatin immunoprecipitation-chip, cellular response to heat
- YDR222W, uncharacterized protein: chromatin immunoprecipitation-chip, cellular response to heat
- RTN1 (YDR233C), Rtn1p: chromatin immunoprecipitation-chip, cellular response to heat
- PRP28 (YDR243C), mRNA splicing protein PRP28: chromatin immunoprecipitation-chip, cellular response to heat
- MET32 (YDR253C), Met32p: chromatin immunoprecipitation-chip, cellular response to heat
- CTA1 (YDR256C), catalase A: chromatin immunoprecipitation-chip, cellular response to heat
- AKR1 (YDR264C), palmitoyltransferase AKR1: chromatin immunoprecipitation-chip, cellular response to heat
- PMP3 (YDR276C), Pmp3p: chromatin immunoprecipitation-chip, cellular response to heat
- MRX10 (YDR282C), Mrx10p: chromatin immunoprecipitation-chip, cellular response to heat
- ATP5 (YDR298C), F1F0 ATP synthase subunit 5: chromatin immunoprecipitation-chip, cellular response to heat
- PRO1 (YDR300C), glutamate 5-kinase: chromatin immunoprecipitation-chip, cellular response to heat
- YFT2 (YDR319C), Yft2p: chromatin immunoprecipitation-chip, cellular response to heat
- SWA2 (YDR320C), auxilin-like protein SWA2: chromatin immunoprecipitation-chip, cellular response to heat
- DAD4 (YDR320C-A), Dad4p: chromatin immunoprecipitation-chip, cellular response to heat
- PEX3 (YDR329C), Pex3p: chromatin immunoprecipitation-chip, cellular response to heat
- UBX5 (YDR330W), DNA protein crosslink repair co-factor UBX5: chromatin immunoprecipitation-chip, cellular response to heat
- MRPS28 (YDR337W), mitochondrial 37S ribosomal protein uS15m MRPS28: chromatin immunoprecipitation-chip, cellular response to heat
- YDR338C, uncharacterized protein: chromatin immunoprecipitation-chip, cellular response to heat
- SVF1 (YDR346C), Svf1p: chromatin immunoprecipitation-chip, cellular response to heat
- ATP22 (YDR350C), Atp22p: chromatin immunoprecipitation-chip, cellular response to heat
- SBE2 (YDR351W), Sbe2p: chromatin immunoprecipitation-chip, cellular response to heat
- MOR1 (YDR366C), Mor1p: chromatin immunoprecipitation-chip, cellular response to heat
- ARH1 (YDR376W), NADPH-adrenodoxin reductase: chromatin immunoprecipitation-chip, cellular response to heat
- LSM6 (YDR378C), U4/U6-U5 snRNP complex subunit LSM6: chromatin immunoprecipitation-chip, cellular response to heat
- RPT3 (YDR394W), proteasome regulatory particle base subunit RPT3: chromatin immunoprecipitation-chip, cellular response to heat
- UTP5 (YDR398W), Utp5p: chromatin immunoprecipitation-chip, cellular response to heat
- TRS120 (YDR407C), TRAPPII-specific subunit TRS120: chromatin immunoprecipitation-chip, cellular response to heat
- YDR415C, putative aminopeptidase: chromatin immunoprecipitation-chip, cellular response to heat
- GPI17 (YDR434W), GPI-anchor transamidase GPI17: chromatin immunoprecipitation-chip, cellular response to heat
- APT2 (YDR441C), adenine phosphoribosyltransferase APT2: chromatin immunoprecipitation-chip
- ADA2 (YDR448W), chromatin-binding transcription regulator ADA2: chromatin immunoprecipitation-chip, cellular response to heat
- UTP6 (YDR449C), snoRNA-binding rRNA-processing protein UTP6: chromatin immunoprecipitation-chip, cellular response to heat
- RMT2 (YDR465C), protein-arginine N5-methyltransferase: chromatin immunoprecipitation-chip, cellular response to heat
- PKH3 (YDR466W), protein kinase PKH3: chromatin immunoprecipitation-chip, cellular response to heat
- DIG2 (YDR480W), Dig2p: chromatin immunoprecipitation-chip, cellular response to heat
- PHO8 (YDR481C), alkaline phosphatase PHO8: chromatin immunoprecipitation-chip, cellular response to heat
- PKH1 (YDR490C), serine/threonine protein kinase PKH1: chromatin immunoprecipitation-chip, cellular response to heat
- VPS3 (YDR495C), CORVET complex subunit VPS3: chromatin immunoprecipitation-chip, cellular response to heat
- PUF6 (YDR496C), Puf6p: chromatin immunoprecipitation-chip, cellular response to heat
- GRH1 (YDR517W), Grh1p: chromatin immunoprecipitation-chip, cellular response to heat
- FPR2 (YDR519W), peptidylprolyl isomerase family protein FPR2: chromatin immunoprecipitation-chip, cellular response to heat
- STL1 (YDR536W), glucose-inactivated glycerol proton symporter STL1: chromatin immunoprecipitation-chip, cellular response to heat
- PAD1 (YDR538W), phenylacrylic acid decarboxylase PAD1: chromatin immunoprecipitation-chip, cellular response to heat
- MIT1 (YEL007W), Mit1p: chromatin immunoprecipitation-chip, cellular response to heat
- GLC3 (YEL011W), 1,4-alpha-glucan branching enzyme: chromatin immunoprecipitation-chip, cellular response to heat
- NPP2 (YEL016C), nucleotide diphosphatase/phosphodiesterase NPP2: chromatin immunoprecipitation-chip, cellular response to heat
- PMP2 (YEL017C-A), proteolipid ATPase: chromatin immunoprecipitation-chip, cellular response to heat
- MMS21 (YEL019C), SUMO ligase MMS21: chromatin immunoprecipitation-chip, cellular response to heat
- URA3 (YEL021W), orotidine-5'-phosphate decarboxylase: chromatin immunoprecipitation-chip, cellular response to heat
- RIP1 (YEL024W), ubiquinol--cytochrome-c reductase catalytic subunit RIP1: chromatin immunoprecipitation-chip, cellular response to heat
- BUD16 (YEL029C), putative pyridoxal kinase BUD16: chromatin immunoprecipitation-chip, cellular response to heat
- HYP2 (YEL034W), translation elongation factor eIF-5A: chromatin immunoprecipitation-chip, cellular response to heat

Regulator: YAP6
Regulator gene: YDR259C, Yap6p
